Relations of Homo sapiens MIR3153 in Comparative Toxicogenomics Database, through Pathway Commons

MIR3153 is affected by amphotericin B [PMID 28534445].